A glycan

Properties:
* Mass: 1577.5 (Asn)
* Composition: (GlcNAc)4 (LFuc)1 (Man)3 (Xyl)1 (Asn)1

Reactions:
* GDP-L-fucose + G00179 <=> GDP + G13056 (R09318, EC 2.4.1.214)
* G13056 + H2O <=> N-Acetyl-D-glucosamine + G10665 (R11316, EC 3.2.1.52)

Pathways:
* Various types of N-glycan biosynthesis (map00513)
* Metabolic pathways (map01100)

This glycan is (GlcNAc)4 (LFuc)1 (Man)3 (Xyl)1 (Asn)1.
KEGG glycan G13056

References:
* Strasser R et al. A unique beta1,3-galactosyltransferase is indispensable for the biosynthesis of N-glycans containing Lewis a structures in Arabidopsis thaliana. Plant Cell 19:2278-92 (2007) PMID:17630273
